Organism: Homo sapiens
Source: scConnect, family

Members (2):
PLD1, PLD2

Category: Phosphatidylcholine-specific phospholipase D